Biosynthesis of gladiolin, iso-gladiolin in Burkholderia gladioli BCC0238

Organism: Burkholderia gladioli BCC0238 (NCBI taxon 28095)
Biosynthetic class: PKS, Type I
Locus: NZ_CADEQC010000001.1, positions 1105341-1245536. Evidence linking the locus to the compound: Knock-out studies [doi:10.1021/jacs.7b03382]
Annotation: completeness complete, quality high, entry pending.

Compounds
- gladiolin: C44H74O11, 778.5231 Da; SMILES O=C1C[C@@H](O)[C@@H](C)[C@H](O)C[C@H](O)[C@@H](C)C/C=C/C=C\C[C@@H](OC)CCC[C@@H](O)C[C@@H]([C@H](C)[C@H](O)/C=C(C)/CC/C=C/C=C/C[C@H](O)C[C@@H](C)CCC(O)=O)O1; bioactivity: Antibiotic (antibacterial), Antifungal; structure evidence: Mass spectrometry [doi:10.1021/jacs.7b03382]; database ids npatlas:NPA022823
- iso-gladiolin: C44H74O11, 778.5231 Da; SMILES C/C(CC/C=C/C=C/CC(O)CC(C)CCC(O)=O)=C\C1OC(CC(O)C(C)C(O)CC(O)C(C/C=C/C=C\CC(OC)CCCC(O)CC(O)C1C)C)=O; structure evidence: MS/MS [doi:10.1021/jacs.7b03382]

Genes, in cluster order
- H9D14_RS04770 (WP_036053964.1): hypothetical protein
- H9D14_RS04775 (WP_126240633.1): FAD-binding oxidoreductase. predicted role: biosynthetic, additional; domains DAO; EC 1.-.-.-
- H9D14_RS04780 (WP_096752705.1): 2Fe-2S iron-sulfur cluster-binding protein
- H9D14_RS04785 (WP_126240635.1): sigma-54-dependent Fis family transcriptional regulator. predicted role: regulatory
- H9D14_RS04790 (WP_013689676.1): DUF1488 domain-containing protein. predicted role: biosynthetic, additional; domains triceptide_precursor
- H9D14_RS04795 (WP_046580351.1): transglycosylase SLT domain-containing protein
- H9D14_RS04800 (WP_036035609.1): NCS2 family permease
- H9D14_RS04805 (WP_013689679.1): TIGR02594 family protein
- H9D14_RS04810 (WP_013689680.1): hypothetical protein
- H9D14_RS04815 (WP_126240637.1): AraC family transcriptional regulator
- H9D14_RS04820 (WP_017920455.1): acyl-CoA dehydrogenase. predicted role: biosynthetic, additional; domains Acyl-CoA_dh_N, Acyl-CoA_dh_M, Acyl-CoA_dh_1
- H9D14_RS04825 (WP_126240639.1): AMP-binding protein. predicted role: biosynthetic, additional; domain order AMP-binding
- H9D14_RS04830 (WP_036053949.1): CoA-acylating methylmalonate-semialdehyde dehydrogenase. predicted role: biosynthetic, additional; domains Aldedh; EC 1.2.1.-
- mmsB (H9D14_RS04835, WP_017918127.1): 3-hydroxyisobutyrate dehydrogenase. predicted role: biosynthetic, additional; EC 1.1.1.31
- H9D14_RS04840 (WP_126240640.1): enoyl-CoA hydratase. predicted role: biosynthetic, additional; domain order ECH
- H9D14_RS04845 (WP_126240642.1): enoyl-CoA hydratase/isomerase family protein. predicted role: biosynthetic, additional; domain order ECH; EC 3.1.2.-
- H9D14_RS04850 (WP_255222493.1): MATE family efflux transporter. predicted role: transport
- H9D14_RS04855 (WP_105826972.1): acyltransferase domain-containing protein. predicted role: biosynthetic; domain order PKS_AT
- H9D14_RS04860 (WP_126240644.1): 4'-phosphopantetheinyl transferase superfamily protein. predicted role: biosynthetic, additional; domain order ACPS
- fabD (H9D14_RS04865, WP_105859602.1): ACP S-malonyltransferase. predicted role: biosynthetic; domain order PKS_AT; EC 2.3.1.39
- H9D14_RS04870 (WP_052409164.1): amidase. predicted role: biosynthetic, additional
- H9D14_RS04875 (WP_042285164.1): DUF4180 domain-containing protein
- H9D14_RS04880 (WP_126240646.1): hypothetical protein
- H9D14_RS04885 (WP_105826977.1): polyketide synthase. predicted role: biosynthetic, additional; domain order ECH
- H9D14_RS04890 (WP_036053939.1): enoyl-CoA hydratase/isomerase. predicted role: biosynthetic, additional; domain order ECH; EC 4.2.1.17
- H9D14_RS04895 (WP_105848644.1): hydroxymethylglutaryl-CoA synthase. predicted role: biosynthetic; domains Chal_sti_synt_N
- H9D14_RS04900 (WP_036053934.1): beta-ketoacyl synthase N-terminal-like domain-containing protein. predicted role: biosynthetic; domain order PKS_KS(Trans-AT-KS)
- H9D14_RS04905 (WP_036053932.1): acyl carrier protein. predicted role: biosynthetic, additional; domains PP-binding
- H9D14_RS04910 (WP_052409165.1): PfaD family polyunsaturated fatty acid/polyketide biosynthesis protein. predicted role: biosynthetic, additional
- H9D14_RS04915 (WP_157693238.1): hypothetical protein
- H9D14_RS04920 (WP_036053930.1): acyl carrier protein. predicted role: biosynthetic, additional; domain order PP-binding
- H9D14_RS04925 (WP_052409166.1): ACP S-malonyltransferase. predicted role: biosynthetic; domain order PKS_AT; EC 2.3.1.39
- asnB (H9D14_RS04930, WP_126240648.1): asparagine synthase (glutamine-hydrolyzing). predicted role: biosynthetic, additional; domains GATase_7, Asn_synthase; EC 6.3.5.4
- H9D14_RS38175 (WP_126240650.1): SDR family NAD(P)-dependent oxidoreductase. predicted role: biosynthetic; domain order PKS_KS(Trans-AT-KS) - Trans-AT_docking - ACP_beta - ACP_beta - PKS_ER - PKS_KS(Trans-AT-KS) - Trans-AT_docking - PKS_KR - PKS_PP - PKS_KS(Trans-AT-KS) - Trans-AT_docking - PKS_DH2 - PKS_KR - PP-binding - PKS_KS(Trans-AT-KS) - Trans-AT_docking - PKS_DH2 - PKS_KR
- H9D14_RS04940 (WP_126240652.1): SDR family NAD(P)-dependent oxidoreductase. predicted role: biosynthetic; domain order PP-binding - PKS_KS(Trans-AT-KS) - Trans-AT_docking - PKS_DH2 - PKS_KR - PKS_PP - PKS_KS(Trans-AT-KS) - Trans-AT_docking - ACP_beta - ACP_beta - PKS_KS(Trans-AT-KS) - PKS_DHt - PKS_KR
- H9D14_RS04945 (WP_126240654.1): SDR family NAD(P)-dependent oxidoreductase. predicted role: biosynthetic; domain order cMT - ACP - PKS_KS(Trans-AT-KS) - Trans-AT_docking - PKS_KR - PKS_PP - PKS_KS(Trans-AT-KS) - Trans-AT_docking - PKS_KR - PKS_PP - PKS_KS(Trans-AT-KS)
- H9D14_RS04950 (WP_126240656.1): SDR family NAD(P)-dependent oxidoreductase. predicted role: biosynthetic; domain order PKS_DH2 - PKS_KR - PKS_PP - PKS_KS(Trans-AT-KS) - Trans-AT_docking - PKS_KR - PKS_PP - PKS_KS(Trans-AT-KS) - oMT - ACP - PKS_KS(Trans-AT-KS) - PKS_DHt - PKS_KR - ACP - PKS_KS(Trans-AT-KS)
- H9D14_RS04955 (WP_164720540.1): SDR family NAD(P)-dependent oxidoreductase. predicted role: biosynthetic; domain order PKS_DH2 - ACP - PKS_KS(Trans-AT-KS) - Trans-AT_docking - PKS_KR - PKS_PP - PKS_KS(Trans-AT-KS) - Trans-AT_docking - PKS_DH2 - PKS_KR - cMT - PKS_PP
- H9D14_RS04960 (WP_126240660.1): SDR family NAD(P)-dependent oxidoreductase. predicted role: biosynthetic; domain order PKS_ER - PKS_KS(Trans-AT-KS) - Trans-AT_docking - PKS_KR - PKS_PP - PKS_KS(Trans-AT-KS) - Trans-AT_docking - PKS_DH2 - PKS_KR - cMT - PP-binding - PKS_KS(Trans-AT-KS) - Trans-AT_docking - PKS_KR - PKS_PP - PKS_KS(Trans-AT-KS) - PP-binding - Thioesterase
- H9D14_RS04965 (WP_126240662.1): hypothetical protein
- H9D14_RS04970 (WP_126240664.1): DUF1571 domain-containing protein
- H9D14_RS04975 (WP_126240666.1): hypothetical protein
- gstA (H9D14_RS04980, WP_126240668.1): glutathione transferase GstA. predicted role: biosynthetic, additional; domains GST_N_3, GST_C; EC 2.5.1.18
- H9D14_RS04985 (WP_126240670.1): LysR family transcriptional regulator. predicted role: regulatory
- H9D14_RS04990 (WP_126240672.1): TonB-dependent siderophore receptor. predicted role: transport
- modA (H9D14_RS04995, WP_126240674.1): molybdate ABC transporter substrate-binding protein
- sfnG (H9D14_RS05000, WP_013689691.1): dimethyl sulfone monooxygenase SfnG. predicted role: biosynthetic, additional
- H9D14_RS05005 (WP_025099873.1): LuxR C-terminal-related transcriptional regulator
- H9D14_RS05010 (WP_025099872.1): hypothetical protein
- H9D14_RS05015 (WP_025099871.1): creatininase family protein
- H9D14_RS05020 (WP_105850438.1): M81 family metallopeptidase
- H9D14_RS05025 (WP_126240676.1): MFS transporter. predicted role: transport
- H9D14_RS05030 (WP_036056870.1): LysR family transcriptional regulator. predicted role: regulatory
- H9D14_RS05035 (WP_126240678.1): penicillin-binding protein 2
- H9D14_RS05040 (WP_241238472.1): LysR family transcriptional regulator. predicted role: regulatory
- H9D14_RS05045 (WP_013689698.1): LysR substrate-binding domain-containing protein. predicted role: regulatory

References: doi:10.1021/jacs.7b03382